# Lrrtm4
Organism: Mus musculus
Protein name: Leucine-rich repeat transmembrane neuronal protein 4

Ligands in cell-cell communication lists:
- Nrxn1 (Neurexin-1): listed by CellChatDB v2, ConnectomeDB2025; NRXN signalling; cell-cell contact; PMID 20519524, 20064387, 20064388, 23911103, 31995730
- Gpc1 (Glypican-1): listed by ConnectomeDB2025; inferred from the human pair; PMID 23911103
- Gpc3 (Glypican-3): listed by ConnectomeDB2025; inferred from the human pair; PMID 23911103
- Gpc4 (Glypican-4): listed by ConnectomeDB2025; inferred from the human pair; PMID 23911103
- Gpc5 (Glypican-5): listed by ConnectomeDB2025; inferred from the human pair; PMID 23911103
- Gpc6 (Glypican-6): listed by ConnectomeDB2025; inferred from the human pair; PMID 23911103
- Nrxn2 (Neurexin-2): listed by CellChatDB v2; NRXN signalling; cell-cell contact; PMID 20519524, 20064387, 20064388
- Nrxn3 (Neurexin-3): listed by CellChatDB v2; NRXN signalling; cell-cell contact; PMID 20519524, 20064387, 20064388